# hsa-miR-8062

Organism: Homo sapiens
Source: miRTarBase
Content: experimentally tested microRNA to target interactions; genes are those of the organism named

Weak evidence from HITS-CLIP, PMID 19536157 (1):
- POLR2E (RNA polymerase II, I and III subunit E)

Weak evidence from HITS-CLIP, PMID 21572407 (1):
TRPV2

Weak evidence from HITS-CLIP, PMID 23313552 (4):
FAM153B, FLOT2, OCRL, TM4SF1

Weak evidence from HITS-CLIP, PMID 23824327 (39):
MICA, DDX51, AGTPBP1, SEPTIN14, BMPR1A, ZNF860, LSM14A, POLQ, OCIAD2, AKIRIN1, LRRC27, SENP8, KDELR1, ZNF347, LEAP2, TTLL12, PLEKHO1, GNL3L, CNKSR3, SSBP2, SSR1, PHAX, KLHL27, FKTN, MTA3,
DCP1A, SLC31A1, SLFN13, AADAC, RNF216, NWD1, PDE12, TIMM29, MCM8, INTU, UGGT1, PNPLA3, RPP14, LAX1

Weak evidence from HITS-CLIP, PMID 24906430 (1):
- DARS2 (aspartyl-tRNA synthetase 2, mitochondrial)

Weak evidence from HITS-CLIP, PMID 27418678 (2):
- FBRSL1 (fibrosin like 1)
- SP2 (Sp2 transcription factor)

Weak evidence from PAR-CLIP, PMID 20371350 (11):
BMP2K, DDIT4, EIF2S2, KIAA0232, LRRC59, NOLC1, PLAGL2, SHOC2, SMAD4, TWF1, USP9Y

Weak evidence from PAR-CLIP, PMID 21572407 (12):
- TENT5C (terminal nucleotidyltransferase 5C)
- OCLN (occludin)
- ABHD5 (abhydrolase domain containing 5, lysophosphatidic acid acyltransferase)
- ZNF264 (zinc finger protein 264)
- PCTP (phosphatidylcholine transfer protein)
- ROBO1 (roundabout guidance receptor 1)
- MED4 (mediator complex subunit 4)
- YIPF6 (Yip1 domain family member 6)
- PCMTD1 (protein-L-isoaspartate (D-aspartate) O-methyltransferase domain containing 1)
- PGM3 (phosphoglucomutase 3)
- CSRNP3 (cysteine and serine rich nuclear protein 3)
- WIPF2 (WAS/WASL interacting protein family member 2)

Weak evidence from PAR-CLIP, PMID 22012620 (2):
FNBP1L, RTTN

Weak evidence from PAR-CLIP, PMID 23446348 (5):
- RAP1B (RAP1B, member of RAS oncogene family)
- KBTBD8 (kelch repeat and BTB domain containing 8)
- CTNNB1 (catenin beta 1)
- FERMT2 (FERM domain containing kindlin 2)
- MSANTD4 (Myb/SANT DNA binding domain containing 4 with coiled-coils)

Weak evidence from PAR-CLIP, PMID 23592263 (16):
- APEX1 (apurinic/apyrimidinic endodeoxyribonuclease 1)
- COX10 (cytochrome c oxidase assembly factor heme A:farnesyltransferase COX10)
- FZD6 (frizzled class receptor 6)
- GBA2 (glucosylceramidase beta 2)
- GRPEL2 (GrpE like 2, mitochondrial)
- LYPLAL1 (lysophospholipase like 1)
- MAP3K4 (mitogen-activated protein kinase kinase kinase 4)
- PHLDA2 (pleckstrin homology like domain family A member 2)
- RASSF8 (Ras association domain family member 8)
- RICTOR (RPTOR independent companion of MTOR complex 2)
- SFXN4 (sideroflexin 4)
- SNTB1 (syntrophin beta 1)
- SOCS3 (suppressor of cytokine signaling 3)
- TMPPE (transmembrane protein with metallophosphoesterase domain)
- UGCG (UDP-glucose ceramide glucosyltransferase)
- YWHAZ (tyrosine 3-monooxygenase/tryptophan 5-monooxygenase activation protein zeta)

Weak evidence from PAR-CLIP, PMID 24398324 (1):
BTG2

Weak evidence from PAR-CLIP, PMID 26701625 (1):
- LARP1 (La ribonucleoprotein 1, translational regulator)

Weak evidence from PAR-CLIP, PMID 27292025 (11):
ITGA2, TMEM154, RABL3, RABGAP1L, RRP36, NUP42, TPMT, EID2B, MINDY1, METTL2B, KIF3A
